EC 2.4.1.226: N-acetylgalactosaminyl-proteoglycan 3-beta-glucuronosyltransferase (BRENDA) (part 2 of 2)
Reaction: UDP-alpha-D-glucuronate + N-acetyl-beta-D-galactosaminyl-(1->4)-beta-D-glucuronosyl-proteoglycan = UDP + beta-D-glucuronosyl-(1->3)-N-acetyl-beta-D-galactosaminyl-(1->4)-beta-D-glucuronosyl-proteoglycan

Ida-Yonemochi, H.; Morita, W.; Sugiura, N.; Kawakami, R.; Morioka, Y.; Takeuchi, Y.; Sato, T.; Shibata, S.; Watanabe, H.; Imamura, T.; Igarashi, M.; Ohshima, H.; Takeuchi, K. Craniofacial abnormality with skeletal dysplasia in mice lacking chondroitin sulfate N-acetylgalactosaminyltransferase-1 (2018), Sci. Rep., 8, 17134 .
Organisms: Mus musculus
Protein: Chsy1 (Q6ZQ11)
Function: malfunction (analysis of the craniofacial morphology in chondroitin sulfate N-acetylgalactosaminyltransferase-1 (T1) gene knockout (KO) mice. T1KO mice shows the impaired intramembranous ossification in the skull, and the final skull shape of adult mice include a shorter face, higher and broader calvaria than wild-type. Some of T1KO mice exhibit severe facial developmental defects, such as eye defects and cleft lip and palate, causing embryonic lethality. At the postnatal stages, T1KO mice with severely reduced chondroitin sulfate (CS) amounts show malocclusion, general skeletal dysplasia and skin hyperextension, closely resembling Ehlers-Danlos syndrome-like connective tissue disorders. The production of collagen type 1 is significantly downregulated in T1KO mice, and the deposition of CS-binding molecules, Wnt3a, is decreased with CS in extracellular matrices. The collagen fibers are irregular and aggregated, and connective tissues are dysorganized in the skin and calvaria of T1KO mice); physiological function (chondroitin sulfate (CS) regulates the shape of the craniofacial skeleton by modulating connective tissue organization)
Variants: generation of chondroitin sulfate (CS) N-acetylgalactosaminyltransferase-1 (T1) gene knockout (KO) mice, Ehlers-Danlos syndrome (EDS)-like phenotype and phenotypic features, histological analysis, detailed overview. The protein levels of collagen type 1 and Wnt3a are significantly decreased by T1 gene knockdown by T1KD. Downregulation of collagen type 1 and Wnt3a by T1 gene knockdown in vitro and in vivo
Names used: chondroitin sulfate N-acetylgalactosaminyltransferase-1; CS N-acetylgalactosaminyltransferase-1; see also EC 2.4.1.175